MNXR158269: HMR 0235

Reaction: 7-Palmitoleic acid (MNXM149560) [side 1] + H(+) (MNXM1) [side 2] + ADP (MNXM40333) [side 2] + phosphate (MNXM9) [side 2] = 7-Palmitoleic acid (MNXM149560) [side 2] + ATP (MNXM3) [side 2] + H2O (WATER) [side 2]
Mass and charge balanced. Transport between compartments.
Compounds:
- 7-Palmitoleic acid (MNXM149560; chebi:165483), C16H30O2, charge 0, SMILES CCCCCCCCC/C=C/CCCCC(=O)O
- H(+) (MNXM1; mnx:PROTON), H, charge 1, SMILES [H+]
- ADP (MNXM40333; chebi:456216), C10H12N5O10P2, charge -3, SMILES NC1=NC=NC2=C1N=CN2[C@@H]1O[C@H](COP(=O)([O-])OP(=O)([O-])[O-])[C@@H](O)[C@H]1O
- phosphate (MNXM9; chebi:43474), HO4P, charge -2, SMILES [H]OP(=O)([O-])[O-]
- ATP (MNXM3; chebi:30616), C10H12N5O13P3, charge -4, SMILES NC1=NC=NC2=C1N=CN2[C@@H]1O[C@H](COP(=O)([O-])OP(=O)([O-])OP(=O)([O-])[O-])[C@@H](O)[C@H]1O
- H2O (WATER; mnx:WATER), H2O, charge 0, SMILES [H]O[H]

The same reaction in each source database:
- BiGG HMR_0235 (HMR 0235): ADP C10H12N5O10P2 [cytosol] + H+ [cytosol] + Phosphate [cytosol] + 7Z-Hexadecenoic Acid [extracellular] = ATP C10H12N5O13P3 [cytosol] + H2O H2O [cytosol] + 7Z-Hexadecenoic Acid [cytosol]
- VMH HMR_0235: Water [cytosol] + ATP [cytosol] + (E)-6-Hexadecenoic acid [cytosol] => h [cytosol] + ADP [cytosol] + hydrogenphosphate [cytosol] + (E)-6-Hexadecenoic acid [extracellular]
